Reaction: H2O + O2 + Spermine <-> H2O2 + 3-Aminopropanal + Spermidine (SABIO-RK)

Ascaris suum: spermine oxidase (EC 1.5.3.16).
  - H2O + O2 + Spermine => H2O2 + 3-Aminopropanal + Spermidine; rate law Michaelis-Menten; pH 8.5, 37 °C; Vmax 7e-08 mol s^-1 g^-1, Km(Spermine) 0.00035 M, concentration(Spermine) 7.5e-05 to 0.005 M
  - O2 + H2O + Spermine => Spermidine + 3-Aminopropanal + H2O2; rate law Competitive inhibition; pH 8.5, 37 °C; Ki(MDL 27695) 2e-05 M, concentration(Spermine) 0.00025 to 0.005 M, concentration(MDL 27695) 1e-05 to 0.0001 M
Homo sapiens: With oxygen as acceptor (EC 1.5.3), SMOX (Q9NWM0). Source: Metabolic stability of alpha-methylated polyamine derivatives and their use as substitutes for the natural polyamines (PMID 15611107).
  - O2 + H2O + Spermine => Spermidine + H2O2 + 3-Aminopropanal; tissue liver; recombinant; pH 9.5, 37 °C; concentration(Spermine) 1e-05 to 0.001 M, Km(Spermine) 2e-05 M, Vmax 0.0002 mol s^-1 g^-1
Homo sapiens: spermine oxidase (EC 1.5.3.16), PAOX (Q6QHF9). Source: Metabolic stability of alpha-methylated polyamine derivatives and their use as substitutes for the natural polyamines (PMID 15611107).
  - H2O + O2 + Spermine => 3-Aminopropanal + H2O2 + Spermidine; tissue liver; recombinant; pH 9.5, 37 °C; Km(Spermine) 4.7e-05 M, concentration(Spermine) 1e-05 to 0.001 M, Vmax 5.667e-06 mol s^-1 g^-1
  - O2 + H2O + Spermine => 3-Aminopropanal + Spermidine + H2O2; tissue liver; recombinant; pH 9.5, 37 °C; concentration(Spermine) 1e-05 to 0.001 M, Vmax 7.667e-05 mol s^-1 g^-1, Km(Spermine) 9.3e-06 M
Mus musculus: N1-acetylpolyamine oxidase (EC 1.5.3.13), Paox (Q8C0L6). Source: Cloning, sequencing, and heterologous expression of the murine peroxisomal flavoprotein, N1-acetylated polyamine oxidase (PMID 12660232).
  - Spermine + H2O + O2 => Spermidine + 3-Aminopropanal + H2O2; cofactor FAD; rate law Ping Pong; recombinant; pH 7.6, 30 °C; kcat 0.175 ± 0.005 s^-1, Km(Spermine) 0.000716 ± 3.3e-05 M, concentration(unknown compound) 8e-05 to 0.00016 mg/ml, kcat/Km(Spermine) 247 ± 1 M^-1 s^-1, concentration(O2) 0.000237 M
Zea mays: spermine oxidase (EC 1.5.3.16).
  - Spermine + O2 + H2O => H2O2 + Spermidine + 3-Aminopropanal; rate law Competitive inhibition; pH 7, 30 °C; Ki(1,4-Bis(3-aminopropyl)-piperazine) 0.001 M